Reaction: UDP (MNXM1102128) + Xyloglucans-Galactose (MNXM722650) = UDP-alpha-D-galactose (MNXM1104754) + Xyloglucans-Xylose (MNXM741475)
Not balanced or not checked.
Compounds:
- UDP (MNXM1102128; chebi:58223), C9H11N2O12P2, charge -3, SMILES O=C1C=CN([C@@H]2O[C@H](COP(=O)([O-])OP(=O)([O-])[O-])[C@@H](O)[C@H]2O)C(=O)N1
- Xyloglucans-Galactose (MNXM722650; seedM:cpd29625)
- UDP-alpha-D-galactose (MNXM1104754; chebi:66914), C15H22N2O17P2, charge -2, SMILES O=C1C=CN([C@@H]2O[C@H](COP(=O)([O-])OP(=O)([O-])O[C@H]3O[C@H](CO)[C@H](O)[C@H](O)[C@H]3O)[C@@H](O)[C@H]2O)C(=O)N1
- Xyloglucans-Xylose (MNXM741475; seedM:cpd28361), C39H64O33*2, charge 0, SMILES [*]O[C@@H]1O[C@H](CO)[C@@H](O[C@@H]2O[C@H](CO[C@H]3OC[C@@H](O)[C@H](O)[C@H]3O)[C@@H](O[C@@H]3O[C@H](CO[C@H]4OC[C@@H](O)[C@H](O)[C@H]4O)[C@@H](O[C@@H]4O[C@H](CO[C@H]5OC[C@@H](O)[C@H](O)[C@H]5O)[C@@H](O[*])[C@H](O)[C@H]4O)[C@H](O)[C@H]3O)[C@H](O)[C@H]2O)[C@H](O)[C@H]1O

The same reaction in each source database:
- ModelSEED: UDP-galactose + Xyloglucans-Xylose = UDP + Xyloglucans-Galactose

Names: RXN-9462.e

Source identifiers: ModelSEED rxn38478
MetaNetX MNXR182532
